SCF-Saf1 ubiquitin ligase complex
Organism: Saccharomyces cerevisiae S288C
Complex Portal accession: CPX-3254
Assembly: Heteropentamer

SCF-Saf1 is a member of the SCF (Skp1-Cullin-F-box) E3 ubiquitin ligase family, in which the F-box protein, Saf1, forms the substrate recognition subunit. The complex is required for the ubiquitylation of Aah1 and several vacuolar/lysosomal enzymes. The complex may form a homodimer.

Gene Ontology: SCF ubiquitin ligase complex (GO:0019005); ubiquitin-dependent protein catabolic process (GO:0006511); ubiquitin protein ligase activity (GO:0061630)

Components:
CDC34 (Ubiquitin-conjugating enzyme E2-34 kDa, UniProt P14682), 1 copy
SAF1 (SCF-associated factor 1, UniProt P38352), 1 copy
SKP1 (Suppressor of kinetochore protein 1, UniProt P52286), 1 copy
HRT1 (RING-box protein HRT1, UniProt Q08273), 1 copy
CDC53 (Cell division control protein 53, UniProt Q12018), 1 copy

EC: 6.3.2.19
Evidence: biological system reconstruction evidence based on inference from background scientific knowledge used in manual assertion (ECO:0005547)
References: PMID 16677311, PMID 24389104, PMID 15571813, PMID 15688063, PMID 19882662